# Azaspiracid
KEGG compound C16907

Properties:
* Formula: C47H71NO12
* Exact mass: 841.4976
* Mol weight: 842.06

Classification:
* Natural toxins > Marine biotoxins > Others > Others

Cross-references:
* CAS: 214899-21-5
* PubChem: 135626079
